Organism: Homo sapiens
Source: Surfaceome, functional category of intercellular communication
Parent category: transporter

Members (1):
1. MFSD14A

Category: hiat